Curated chemical-gene interactions, Comparative Toxicogenomics Database
Organism: Calloselasma rhodostoma

Effects on cell and tissue processes:
- the compound results in decreased phospholipase A2 activity (PMID 27571102)

Compound: varespladib (MeSH C117948)
